Subunit: MTOR
Organism: Homo sapiens

Complexes listed under this subunit:
1. MTOR, FKBP4 [PDB; PDB:4drj]
2. MTOR, FKBP3 [PDB; PDB:5gpg]
3. RPS6KB1, MTOR x5 [PDB; PDB:5wbh]
4. MTOR x2 [PDB; PDB:1aue, PDB:9dl0]
5. MTOR, EIF4EBP1, RPTOR [PDB; PDB:8rcn]
6. MTOR, FKBP1A, RPTOR, MLST8 [PDB; PDB:8era]
7. MTOR x2, FKBP5 x2 [PDB; PDB:4drh, PDB:4dri]
8. mTORC1: MTOR, RPTOR, DEPTOR, AKT1S1, MLST8 [SIGNOR]
9. MTOR x2, AKT1S1 x4, MLST8 x2 [PDB; PDB:5wby, PDB:5wbu]
10. mTORC2: MTOR, EEF1A1, PRR5, RICTOR, DEPTOR, MLST8 [SIGNOR]
11. TTI1, MTOR, RPTOR, DEPTOR, AKT1S1, MLST8, TELO2 [KEGG-MEDICUS]
12. MTOR x2, RRAGA x2, RPTOR x2, MLST8 x2, RRAGC x2 [PDB; PDB:6sb2]
13. MTOR x2, EIF4EBP1 x2, RHEB x2, RPTOR x2, MLST8 x2 [PDB; PDB:6bcu]
14. MTOR x2, RPTOR x2, MLST8 x2, ZFYVE28 x2 [PDB; PDB:9f45, PDB:9f44]
15. TORC1 complex: MTOR, RPTOR, AKT1S1 [Compleat; PMID 17386266, 15467718]
16. MTOR x2, RRAGA x2, RPTOR x2, AKT1S1 x2, MLST8 x2, RRAGC x2 [PDB; PDB:6sb0]
17. MTOR x2, EIF4EBP1 x2, RPTOR x2, MLST8 x2 [PDB; PDB:8rck, PDB:6bcx, PDB:8rch]
18. NSC: MTOR, RICTOR, RPTOR, MLST8 [Compleat; PMID 12150925, 12718876, 15268862]
19. Yy1-Ppargc1a-Frap1 complex: YY2, YY1, MTOR, PPARGC1A [Compleat; PMID 18046414]
20. TORC 2 complex: MTOR, ANKRD55, RICTOR, MAPKAP1, MLST8 [Compleat; PMID 15689497]
21. mTOR complex (MTOR, RAPTOR): MTOR, RPTOR [CORUM, Compleat; PMID 12150925, 12150926]
22. MTOR x2, RPTOR x2, DEPTOR x2, MLST8 x2 [PDB; PDB:7pea, PDB:7owg, PDB:7peb, PDB:7pec]
23. MTOR x2, RICTOR x2, DEPTOR x2, MAPKAP1 x2, MLST8 x2 [PDB; PDB:7pe7, PDB:7pe8, PDB:7pe9]
24. MTOR x2, MLST8 x2 [PDB, hu.MAP2; PDB:4jsx, PDB:4jt6, PDB:5flc, PDB:4jt5, PDB:4jsp, PDB:4jsv, PDB:4jsn]
25. mTOR complex (MTOR, RICTOR, MLST8): MTOR, RICTOR, MLST8 [CORUM, Compleat; PMID 15718470, 15467718, 15268862]
26. LAMTOR5 x2, TFEB, MTOR, LAMTOR4 x2, LAMTOR1 x2, RRAGA x2, RPTOR, MLST8, RRAGC x2, LAMTOR3 x2, LAMTOR2 x2 [PDB; PDB:7uxc, PDB:7uxh]
27. mTORC2 complex: MTOR x2, RICTOR x2, MAPKAP1 x2, MLST8 x2 [CORUM, Compleat, PDB, SPIKE; PMID 17043309; PDB:5zcs, PDB:7tzo, PDB:6zwo, PDB:6zwm]
28. FKBP12-FK506 complex: MTOR x2, FKBP1A x2 [Compleat, PDB; PMID 7822316; PDB:1nsg, PDB:8er6, PDB:4fap, PDB:8ppz, PDB:6m4w, PDB:6m4u, PDB:7epd, PDB:1fap]
29. phosphatidylinositol 3-kinase complex: PIK3CD, PIK3C2A, PIK3R2, PIK3C2B, PIK3C2G, PIK3CA, PIK3CB, MTOR, PIK3CG, PIK3C3, PIK3R5, PIK3R3 [Compleat; PMID 15539461, 9113989]
30. mTORC2 complex: MTOR x2, PRR5 x2, RICTOR x2, MAPKAP1 x2, MLST8 x2 [ComplexPortal; PMID 22500797, 29424687, 15268862, 14755292, 29567957, 17461779; PDB:4jsx, PDB:5zcs, PDB:4jt6, PDB:4jt5, PDB:4jsp, PDB:4jsv, PDB:4jsn]
31. mTOR complex (MTOR, RAPTOR, MLST8): MTOR x2, RPTOR x2, MLST8 x2 [CORUM, Compleat, ComplexPortal, PDB; PMID 17041623, 20670887, 15467718, 19299511, 22500797, 30647914, 26678875, 29424687, 24385483, 14736892, 15268862, 19143637, 14755292, 12718876, 15718470, 28283069, 23636326; PDB:5h64, PDB:4jsx, PDB:4jt6, PDB:4jt5, PDB:4jsp, PDB:4jsv, PDB:4jsn]